# TIM8B-TIM13 mitochondrial intermembrane space protein transporter complex
Type: complex
Organism: Homo sapiens
Identifier: SIGNOR-C708
Members: TIMM13, TIMM8B

Curated causal relations that act on it:
TIMM13 (Mitochondrial import inner membrane translocase subunit Tim13) is a component of TIM8B-TIM13 mitochondrial intermembrane space protein transporter complex (complex).
  Evidence (PMID 37272231; Homo sapiens): We demonstrate that hTim8a and hTim8b function in the assembly of cytochrome c oxidase (Complex IV). Using affinity enrichment mass spectrometry, we define the interaction network of hTim8a, hTim8b and hTim13, identifying subunits and assembly factors of the Complex IV COX2 module. These data suggest that hTim8a and hTim8b function in assembly of Complex IV via interactions with intermediate-assembly subcomplexes. We propose that hTim8-hTim13 complexes are auxiliary assembly factors involved in the formation of the Complex IV S3 subcomplex during assembly of mature Complex IV.

TIMM8B (Mitochondrial import inner membrane translocase subunit Tim8 B) is a component of TIM8B-TIM13 mitochondrial intermembrane space protein transporter complex (complex).
  Evidence (PMID 37272231; Homo sapiens): We demonstrate that hTim8a and hTim8b function in the assembly of cytochrome c oxidase (Complex IV). Using affinity enrichment mass spectrometry, we define the interaction network of hTim8a, hTim8b and hTim13, identifying subunits and assembly factors of the Complex IV COX2 module. These data suggest that hTim8a and hTim8b function in assembly of Complex IV via interactions with intermediate-assembly subcomplexes. We propose that hTim8-hTim13 complexes are auxiliary assembly factors involved in the formation of the Complex IV S3 subcomplex during assembly of mature Complex IV.